bisphenol Z
Gallus gallus, Comparative Toxicogenomics Database, MeSH C517113

Bisphenol Z results in decreased expression of mRNA:
- CYP1A4, CYP7B1, IGF1, SCD, THRSP, TTR (PMID 33683738)

Bisphenol Z results in increased expression of mRNA:
- FGF19, VTG2 (PMID 33683738)

Effects on cell and tissue processes:
- bisphenol Z results in increased positive regulation of cell death, in Liver, Hepatocytes (PMID 33683738)
